SF3B3: innate immunity interactions
Curated in InnateDB. Organism: Homo sapiens.

EEB physically associates with SF3B3 (physical association). anti bait coimmunoprecipitation, epithelial cell, prostate gland, PMID 24457600
RNF2 (RING1B) physically associates with SF3B3 (physical association). anti bait coimmunoprecipitation, epithelial cell, prostate gland, PMID 24457600